A lipid-related gene of Drosophila melanogaster (LIPID MAPS Proteome Database).

Function: May be involved in N-linked oligosaccharide assembly. {ECO:0000250}.
Similarity: Belongs to the RFT1 family. {ECO:0000305}.
Subcellular Location: Membrane {ECO:0000305}; Multi-pass membrane protein {ECO:0000305}.
Reactome pathways: Asparagine N-linked glycosylation; Biosynthesis of the N-glycan precursor (dolichol lipid-linked oligosaccharide, LLO) and transfer to a nascent protein; Metabolism of proteins; Post-translational protein modification
GO function: lipid transporter activity (IEA)
GO component: integral component of membrane (IEA)
Domains: RFT1

The entry described above is CG3149, CG3149 gene product from transcript CG3149-RA (Drosophila melanogaster).